Organism: Salmonella enteritidis PT4 (strain P125109)

Sub-pathway: L-glutamate and succinate from L-arginine
Step 1 of 5: Arginine N-succinyltransferase, gene astA (SEN1739), UniProt B5QWI9, EC 2.3.1.109
  succinyl-CoA + L-arginine = N(2)-succinyl-L-arginine + CoA + H(+) [RHEA:15185]
  Evidence for the pathway: by sequence model
Step 2 of 5: N-succinylarginine dihydrolase, gene astB (SEN1737), UniProt B5QWI7, EC 3.5.3.23
  N(2)-succinyl-L-arginine + 2 H2O + 2 H(+) = N(2)-succinyl-L-ornithine + 2 NH4(+) + CO2 [RHEA:19533]
  Function: Catalyzes the hydrolysis of N(2)-succinylarginine into N(2)-succinylornithine, ammonia and CO(2).
  Evidence for the pathway: by sequence model
Step 3 of 5: Succinylornithine transaminase, gene astC (SEN1740), UniProt B5QWJ0, EC 2.6.1.81
  N(2)-succinyl-L-ornithine + 2-oxoglutarate = N-succinyl-L-glutamate 5-semialdehyde + L-glutamate [RHEA:16953]
  Cofactors: pyridoxal 5'-phosphate
  Function: Catalyzes the transamination of N(2)-succinylornithine and alpha-ketoglutarate into N(2)-succinylglutamate semialdehyde and glutamate. Can also act as an acetylornithine aminotransferase.
  Evidence for the pathway: by sequence model
Step 4 of 5: N-succinylglutamate 5-semialdehyde dehydrogenase, gene astD (SEN1738), UniProt B5QWI8, EC 1.2.1.71
  N-succinyl-L-glutamate 5-semialdehyde + NAD(+) + H2O = N-succinyl-L-glutamate + NADH + 2 H(+) [RHEA:10812]
  Evidence for the pathway: by sequence model
Step 5 of 5: Succinylglutamate desuccinylase, gene astE (SEN1736), UniProt B5QWI6, EC 3.5.1.96
  N-succinyl-L-glutamate + H2O = L-glutamate + succinate [RHEA:15169]
  Cofactors: Zn(2+)
  Evidence for the pathway: by sequence model

Pathway: L-arginine degradation via AST pathway (amino-acid degradation) in Salmonella enteritidis PT4 (strain P125109).
